Caption: Schematic diagram indicating the location of 14CO2 release by the different substrates used in this study. Note that 14CO2 release occurs in one to three reactions for some substrates (e.g. glutamate, lactate and glutamine); whereas, the release of labeled CO2 for [6-14C]glucose occurs far downstream from the initial metabolism and in the 3rd turn of the TCA cycle. The complete oxidation of some substrates including glutamate, glutamine, requires metabolism via the pyruvate recycling pathway as noted in the text. (Abbreviations: Glc, glucose; Lac, lactate, 3-HOB 3-hydroxybutyrate; Glu, glutamate, Gln, glutamine; Mal, malate; OAA, oxaloacetate; ME, malic enzyme; KGDH, alpha-ketoglutarate dehydrogenase; PC, pyruvate carboxylase; PDH, pyruvate dehydrogenase; PAG, phosphate activated glutaminase).
Paper: Substrate Competition Studies Demonstrate Oxidative Metabolism of Glucose, Glutamate, Glutamine, Lactate and 3-Hydroxybutyrate in Cortical Astrocytes from Rat Brain. Mary C. McKenna. Neurochem Res. ;37(11):2613-2626. PMC3547390, Figure 1
Pathway figure: Schematic diagram indicating the location of 14CO2 release by the different substrates used in this study
